Reaction: 15(R)-HEPE (MNXM733682) + H2O (WATER) = 15(R)-hydroperoxy-EPE (MNXM734571)
Not balanced or not checked.
Compounds:
- 15(R)-HEPE (MNXM733682; biggM:CE7081), C20H29O3, charge -1, SMILES CC/C=C\C(O)C/C=C/C=C\C/C=C\C/C=C\CCCC(=O)[O-]
- H2O (WATER; mnx:WATER), H2O, charge 0, SMILES [H]O[H]
- 15(R)-hydroperoxy-EPE (MNXM734571; biggM:CE7091), C20H29O4, charge -1, SMILES CCC=CC[C@H](C=CC=CCC=CCC=CCCCC(=O)[O-])OO

The same reaction in each source database:
- BiGG: 2 H+ + 15(R)-hydroperoxy-EPE = H2O H2O + 15(R)-HEPE
- VMH: Water + 15(R)-HEPE => 2 h + 15(R)-hydroperoxy-EPE

Names: HMR 2560; HMR 2571

Source identifiers: BiGG HMR_2560, BiGG HMR_2571, VMH HMR_2560, VMH HMR_2567, VMH HMR_2571, VMH HMR_2577
MetaNetX MNXR158539
